EC 4.3.3.7, 4-hydroxy-tetrahydrodipicolinate synthase (SABIO-RK enzyme)
Other names: L-aspartate-4-semialdehyde hydro-lyase [adding pyruvate and cyclizing; (4S)-4-hydroxy-2,3,4,5-tetrahydro-(2S)-dipicolinate-forming]; dihydropicolinate synthetase; dihydrodipicolinic acid synthase; L-aspartate-4-semialdehyde hydro-lyase (adding pyruvate and cyclizing)
Class: Lyases > Carbon-nitrogen lyases > Amine-lyases

Reactions measured:
- Pyruvate + Aspartate 4-semialdehyde <-> 2 H2O + L-2,3-Dihydrodipicolinate
- Pyruvate + L-Aspartate 4-semialdehyde <-> 2 H2O + L-2,3-Dihydrodipicolinate
- Pyruvate + L-Aspartate 4-semialdehyde <-> H2O + (4S)-4-Hydroxy-2,3,4,5-tetrahydro-(2S)-dipicolinic acid